Possible Homo sapiens genes, matched automatically to the figure's text: PHLPP1, ITPRIP, GSDMD, STS, PYCARD, NLRP3, IL1A, IL1B, IL18

Caption: Schematic diagram of the mechanism of RMLG inhibiting NLRP3/GSDMD-mediated pyroptosis pathway
Paper: Run-Mu-Ling Granules Mitigate Ocular Surface Inflammatory Injury Associated with Dry Eye by Suppressing the NLRP3/GSDMD-Mediated Pyroptosis Pathway. Dan Luo, et al. J Inflamm Res. 2024;17(NA). PMC11645896, F7
Pathway figure: Run-Mu-Ling Granules Mitigate Ocular Surface Inflammatory Injury Associated with Dry Eye by Suppressing the NLRP3/GSDMD-Mediated Pyroptosis Pathway
